Oxygen-dependent regulation of antioxidant production by HIF1
Systems Biology of Oxygen Homeostasis. Debangshu Samanta, et al. Wiley Interdiscip Rev Syst Biol Med. ;9(4):10.1002/wsbm.1382. PMC5606335, F6

Oxygen-dependent regulation of antioxidant production by HIF1. Under hypoxic conditions, HIFs activate the transcription of PHGDH, PSAT1, and PSPH (red) to increase conversion of glucose to serine (serine synthesis pathway); and SHMT2, MTHFD2, and MTHFD1L (blue) to increase generation of mitochondrial NADPH (mitochondrial one-carbon metabolism), which is required to convert glutathione from oxidized (GSSG) to reduced (GSH) form to protect against increased ROS generated by the ETC. Genes encoding proteins that generate cytosolic NADPH are either not consistently induced [SHMT1, MTHFD1 (purple)] or actively repressed [G6PD (green)] under hypoxic conditions. G6PD, glucose-6-phosphate dehydrogenase; MTHFD, methylene tetrahydrofolate dehydrogenase; MTHFD1L, MTHFD1-like; PHGDH, phosphoglycerate dehydrogenase; PSAT, phosphoserine aminotransferase; PSPH, phosphoserine phosphatase; SHMT, serine hydroxymethyltransferase.

Automatic matches of the figure's words to Homo sapiens gene names (unchecked): G6PD, PHGDH, PSAT1, PSPH, SHMT1, SHMT2, MTHFD2, MTHFD1, MTHFD1L
